Data on one enzyme class from the literature (BRENDA)
Reaction: asperlicin C + NAD(P)H + H+ + O2 = asperlicin E + NAD(P)+ + H2O
Reaction and mechanism in Aspergillus alliaceus: asperlicin C + NAD(P)H + H+ + O2 = asperlicin E + NAD(P)+ + H2O (reaction mechanism) [Haynes 2012]
Natural substrates and products in Aspergillus alliaceus: asperlicin C + FADH2 + O2 -> asperlicin E + FAD + H2O (the instability of the product generated from the reaction of AspB with the enantiomer of asperlicin C (ent-asperlicin C) hinders full characterization, formation of an oxidized product, which is stalled prior to intramolecular cyclization en route to an asperlicin E type product; product: with NAD(P)H as reducing element, product determination by NMR spectroscopy) [Haynes 2012]; the enzyme converts synthetic asperlicin C or D (and their enantiomers) in the presence of proposed cosubstrate O2 to new products. No activity with asperlicin D and fumiquinazoline F by enzyme AspB [Haynes 2012]
Substrates and products in Aspergillus alliaceus: asperlicin C + FADH2 + O2 -> asperlicin E + FAD + H2O (with NAD(P)H as reducing element. AspB mediated transformation of asperlicin C to asperlicin E via formation of the transient indole epoxide or a hydroxyiminium adduct (via a FAD-4a-OOH electrophilic oxygen donation to the indole 2, 3-double bond), with presumed alpha stereochemistry) [Haynes 2012]
Cofactors in Aspergillus alliaceus: FAD (FAD binding enzyme) [Haynes 2012]; NADH [Haynes 2012]; NADPH [Haynes 2012]
Function in Aspergillus alliaceus: evolution (AspB, the predicted FAD binding enzyme, is highly homologous to Af12060 from the fumiquinazoline pathway) [Haynes 2012]
Cloning in Aspergillus alliaceus: gene aspB, recombinant expression in Escherichia coli [Haynes 2012]
Natural substrates and products in Aspergillus alliaceus ATCC 20656: asperlicin C + FADH2 + O2 -> asperlicin E + FAD + H2O (the instability of the product generated from the reaction of AspB with the enantiomer of asperlicin C (ent-asperlicin C) hinders full characterization, formation of an oxidized product, which is stalled prior to intramolecular cyclization en route to an asperlicin E type product; product: with NAD(P)H as reducing element, product determination by NMR spectroscopy) [Haynes 2012]; the enzyme converts synthetic asperlicin C or D (and their enantiomers) in the presence of proposed cosubstrate O2 to new products. No activity with asperlicin D and fumiquinazoline F by enzyme AspB [Haynes 2012]
Substrates and products in Aspergillus alliaceus ATCC 20656: asperlicin C + FADH2 + O2 -> asperlicin E + FAD + H2O (with NAD(P)H as reducing element. AspB mediated transformation of asperlicin C to asperlicin E via formation of the transient indole epoxide or a hydroxyiminium adduct (via a FAD-4a-OOH electrophilic oxygen donation to the indole 2, 3-double bond), with presumed alpha stereochemistry) [Haynes 2012]

Enzyme: EC 1.14.13.216: asperlicin C monooxygenase.
Class: Oxidoreductases > Acting on paired donors, with incorporation or reduction of molecular oxygen > With NADH or NADPH as one donor, and incorporation of one atom of oxygen into the other donor
Synonyms: aspB
MetaCyc pathways: asperlicin E biosynthesis
Protein in Aspergillus alliaceus: gene aspB [Haynes 2012]
Names used in Aspergillus alliaceus: aspB [Haynes 2012]
Protein in Aspergillus alliaceus ATCC 20656: gene aspB [Haynes 2012]

References:
[Haynes 2012] Haynes, S.W.; Gao, X.; Tang, Y.; Walsh, C.T. Assembly of asperlicin peptidyl alkaloids from anthranilate and tryptophan: a two-enzyme pathway generates heptacyclic scaffold complexity in asperlicin E (2012), J. Am. Chem. Soc., 134, 17444-17447.